Complex: CRHR1-RAMP2 complex
Species: Homo sapiens
Database: CORUM
Description: The CRHR1-RAMP2 complex resulted in enhanced elevation of intracellular calcium to CRF (corticotrophin releasing factor) and urocortin 1 but not sauvagine.
Synonyms: CRF1-RAMP2 complex
Functions: plasma membrane; G protein-coupled receptor signaling pathway; response to corticotropin-releasing hormone
Cell line: HEK 293S cells; CHO-K1 cells
Purification: enzyme linked immunosorbent assay
Reference: PMID 22946657

Subunits (2):
- RAMP2 (receptor activity modifying protein 2): Receptor activity-modifying protein 2
- CRHR1 (corticotropin releasing hormone receptor 1): Corticotropin-releasing factor receptor 1
